Regulon: PerR regulon
Organism: Cyanothece sp. ATCC 51142
Source: RegPrecise 3
Regulator type: Transcription factor
Regulation mode: repressor
Size: 3 genes in 3 operons
Method: comparative genomics reconstruction; positions are relative to the first gene's start codon
Biological process: Peroxide stress response
Effector: Manganese ion, (Mn2+)
Regulator family: FUR
Regulator locus tag: cce_3127
Regulog: PerR - Cyanobacteria

Regulated operons:
- perR. Site: TCAGAATAATTCTTA at -134 (score 5.6). Genes: perR (cce_3127): Peroxide stress response transcriptional regulator, Fur family.
- isiB. Site: TGAGAATTATTCTAA at -64 (score 5.7). Genes: isiB (cce_3031): Flavodoxin.
- ahpC. Site: TAAGAATTATTCTGA at -63 (score 5.8). Genes: ahpC (cce_3126): Peroxiredoxin.
